Regulator: MAPK7 (mitogen-activated protein kinase 7)
Species: Homo sapiens
Database: CollecTRI2
Regulator class: candidate transcription cofactor
Content: signed links from curated resources and from text mining of abstracts (ExTRI2); counts in brackets are statements of an increase or a decrease

Activated targets (114):
- ACAN (aggrecan): ExTRI2 (2 up, 0 down); PMID 24857985
- AHR (aryl hydrocarbon receptor): ExTRI2 (2 up, 0 down); PMID 37264926
- AKT1 (AKT serine/threonine kinase 1): ExTRI2 (2 up, 0 down); PMID 21820407, 36980305, 20736307, 16710360
- ANGPT1 (angiopoietin 1): ExTRI2; PMID 33959996
- ARG1 (arginase 1): ExTRI2; PMID 32745297
- ARHGAP1 (Rho GTPase activating protein 1): ExTRI2; PMID 18573916
- BCL2 (BCL2 apoptosis regulator): ExTRI2 (3 up, 0 down); PMID 20736307, 35955582, 25987726
- BCL2A1 (BCL2 related protein A1): ExTRI2; PMID 25987726
- BCL2L2 (BCL2 like 2): ExTRI2; PMID 19458239
- BDNF (brain derived neurotrophic factor): ExTRI2 (5 up, 3 down); PMID 21647938, 17509087, 22778217
- BGLAP (bone gamma-carboxyglutamate protein): ExTRI2 (2 up, 0 down); PMID 24111522
- CCL26 (C-C motif chemokine ligand 26): ExTRI2; PMID 36045118
- CCNA2 (cyclin A2): ExTRI2 (2 up, 0 down); PMID 26870175
- CCNB1 (cyclin B1): ExTRI2 (2 up, 0 down); PMID 27115838, 17452529
- CCNB2 (cyclin B2): ExTRI2; PMID 17452529
- CCND1 (cyclin D1): ExTRI2 (5 up, 0 down); PMID 29084594, 22286747, 35022873, 24740537, 29159830
- CCNE1 (cyclin E1): ExTRI2 (2 up, 0 down); PMID 29609502
- CD14 (CD14 molecule): ExTRI2 (3 up, 0 down); PMID 25448741, 24514755, 24264602
- CD59 (CD59 molecule (CD59 blood group)): ExTRI2 (2 up, 0 down); PMID 18362151
- CDC25B (cell division cycle 25B): ExTRI2; PMID 17452529
- CDK1 (cyclin dependent kinase 1): ExTRI2; PMID 27115838
- CDK2 (cyclin dependent kinase 2): ExTRI2 (2 up, 0 down); PMID 29084594, 22917534
- CHEK1 (checkpoint kinase 1): ExTRI2; PMID 30804322
- CHIA (chitinase acidic): ExTRI2; PMID 32745297
- CYP19A1 (cytochrome P450 family 19 subfamily A member 1): ExTRI2; PMID 26394174
- CYP24A1 (cytochrome P450 family 24 subfamily A member 1): ExTRI2; PMID 19097033
- DCLK1 (doublecortin like kinase 1): ExTRI2; PMID 28560410
- DDIAS (DNA damage induced apoptosis suppressor): ExTRI2 (6 up, 0 down); PMID 27412911, 37711550, 28079882
- DLC1 (DLC1 Rho GTPase activating protein): ExTRI2; PMID 18573916
- DNAH8 (dynein axonemal heavy chain 8): ExTRI2; PMID 32164732
- E2F2 (E2F transcription factor 2): ExTRI2 (2 up, 0 down); PMID 29609502
- EGR1 (early growth response 1): ExTRI2; PMID 17189400
- EGR2 (early growth response 2): ExTRI2; PMID 17189400
- EGR3 (early growth response 3): ExTRI2; PMID 17189400
- ESR2 (estrogen receptor 2): ExTRI2; PMID 26394174
- FOS (Fos proto-oncogene, AP-1 transcription factor subunit): ExTRI2 (11 up, 1 down); PMID 12622723, 19716839, 25885811, 19249353, 17018293, 23981673, 17189400, 28131816
- FOSB (FosB proto-oncogene, AP-1 transcription factor subunit): ExTRI2; PMID 17189400
- FOSL1 (FOS like 1, AP-1 transcription factor subunit): ExTRI2; PMID 12622723
- FSHB (follicle stimulating hormone subunit beta): ExTRI2; PMID 19787048
- FUT4 (fucosyltransferase 4): ExTRI2; PMID 16247486
- GATA4 (GATA binding protein 4): ExTRI2 (2 up, 0 down); PMID 27821723, 25108436
- GJA1 (gap junction protein alpha 1): ExTRI2 (2 up, 0 down); PMID 12637502, 25108436
- GSK3B (glycogen synthase kinase 3 beta): ExTRI2; PMID 26272601
- HMOX1 (heme oxygenase 1): ExTRI2 (2 up, 0 down); PMID 28542559
- HOXB9 (homeobox B9): ExTRI2 (2 up, 0 down); PMID 17148583
- IKBKG (inhibitor of nuclear factor kappa B kinase regulatory subunit gamma): ExTRI2; PMID 36123565
- IL1B (interleukin 1 beta): ExTRI2; PMID 32655131
- IL2 (interleukin 2): ExTRI2; PMID 16316418
- IL6 (interleukin 6): ExTRI2 (3 up, 1 down); PMID 28630262, 34671021, 32655131
- JUN (Jun proto-oncogene, AP-1 transcription factor subunit): ExTRI2 (18 up, 1 down); PMID 15831482, 10849446, 17998143, 14515274, 12075451, 12054430, 10669751, 10330170 and 7 more
- KCNN3 (potassium calcium-activated channel subfamily N member 3): ExTRI2; PMID 33186592
- KLF2 (KLF transcription factor 2): ExTRI2, GOA, SIGNOR (37 up, 3 down); PMID 20551324, 23612709, 34026871, 28751752, 20671964, 21187442, 19696400, 16166637 and 30 more
- KLF4 (KLF transcription factor 4): ExTRI2, GOA, SIGNOR (10 up, 4 down); PMID 20551324, 23612709, 31749391, 21166929, 26612856, 21316587, 30732528, 24880079 and 1 more
- LDLR (low density lipoprotein receptor): ExTRI2 (2 up, 0 down); PMID 28878225
- LGALS4 (galectin 4): ExTRI2; PMID 16943204
- LRRK2 (leucine rich repeat kinase 2): ExTRI2 (4 up, 0 down); PMID 24479685
- MAP2K5 (mitogen-activated protein kinase kinase 5): ExTRI2 (2 up, 0 down); PMID 11073940, 19654213, 31199942
- MEF2A (myocyte enhancer factor 2A): ExTRI2 (7 up, 0 down); PMID 18073218, 36980305, 9753748, 10849446, 16260599, 32382091, 15085188, 28878225
- MEF2C (myocyte enhancer factor 2C): ExTRI2 (13 up, 0 down); PMID 20671964, 33572742, 25689862, 19011954, 16356629, 24264602, 15085193, 18834865 and 7 more
- MEF2D (myocyte enhancer factor 2D): ExTRI2 (3 up, 0 down); PMID 19458239, 10849446, 16356933
- MERTK (MER proto-oncogene, tyrosine kinase): ExTRI2; PMID 35778889
- MMP9 (matrix metallopeptidase 9): ExTRI2 (7 up, 0 down); PMID 25317798, 22213073, 31914120, 25200491
- MYC (MYC proto-oncogene, bHLH transcription factor): ExTRI2 (3 up, 0 down); PMID 33572742, 7715289, 31201162, 30423298
- MYCN (MYCN proto-oncogene, bHLH transcription factor): ExTRI2 (4 up, 0 down); PMID 25351247, 25351246
- NANOG (Nanog homeobox): ExTRI2; PMID 30774996, 24880079
- NFATC1 (nuclear factor of activated T cells 1): ExTRI2; PMID 31914120
- NFE2L2 (NFE2 like bZIP transcription factor 2): ExTRI2 (5 up, 0 down); PMID 28542559, 29743487, 23043106, 37190064, 33841137
- NOS3 (nitric oxide synthase 3): ExTRI2 (11 up, 1 down); PMID 34026871, 34363795, 33232606, 31199942, 20538799, 29723698, 17167542, 22683691 and 1 more
- NOX1 (NADPH oxidase 1): ExTRI2; PMID 30940732
- NQO1 (NAD(P)H quinone dehydrogenase 1): ExTRI2 (2 up, 0 down); PMID 28542559
- NR4A1 (nuclear receptor subfamily 4 group A member 1): ExTRI2 (7 up, 0 down); PMID 37539861, 17656079, 11046135, 18792406, 33488706, 25269081
- NTF3 (neurotrophin 3): ExTRI2; PMID 12917366
- OXTR (oxytocin receptor): ExTRI2; PMID 36045118
- PCNA (proliferating cell nuclear antigen): ExTRI2; PMID 37504304
- PECAM1 (platelet and endothelial cell adhesion molecule 1): ExTRI2; PMID 32850332
- PFKFB3 (6-phosphofructo-2-kinase/fructose-2,6-biphosphatase 3): ExTRI2; PMID 38113141, 10260195
- PGF (placental growth factor): ExTRI2; PMID 35546452
- PLK1 (polo like kinase 1): ExTRI2; PMID 17452529
- POU5F1 (POU class 5 homeobox 1): ExTRI2 (2 up, 0 down); PMID 16247486, 30774996, 24880079
- PPARD (peroxisome proliferator activated receptor delta): ExTRI2 (3 up, 0 down); PMID 16943204
- PPARG (peroxisome proliferator activated receptor gamma): ExTRI2 (6 up, 0 down); PMID 16835228, 15367687, 20185831
- PTGS2 (prostaglandin-endoperoxide synthase 2): ExTRI2 (5 up, 0 down); PMID 25976667, 34902542, 28539967
- PTK2 (protein tyrosine kinase 2): ExTRI2 (2 up, 0 down); PMID 32144580, 33572742, 33981002
- PTK2B (protein tyrosine kinase 2 beta): ExTRI2; PMID 19148185
- PTK6 (protein tyrosine kinase 6): ExTRI2; PMID 22084245, 20687930
- PTPRR (protein tyrosine phosphatase receptor type R): ExTRI2; PMID 12042304
- RAC1 (Rac family small GTPase 1): ExTRI2 (2 up, 0 down); PMID 23608189
- RETNLB (resistin like beta): ExTRI2; PMID 32745297
- RPS6KA1 (ribosomal protein S6 kinase A1): ExTRI2 (2 up, 0 down); PMID 16626623
- RSPO1 (R-spondin 1): ExTRI2; PMID 33658717
- S100A4 (S100 calcium binding protein A4): ExTRI2; PMID 22116816
- SELL (selectin L): ExTRI2; PMID 18792406
- SERPINE1 (serpin family E member 1): ExTRI2 (5 up, 0 down); PMID 26032256
- SGK1 (serum/glucocorticoid regulated kinase 1): ExTRI2 (3 up, 0 down); PMID 11254654
- SIRT1 (sirtuin 1): ExTRI2 (2 up, 0 down); PMID 24880091, 28675952
- SMAD3 (SMAD family member 3): ExTRI2; PMID 24095924
- SNAI1 (snail family transcriptional repressor 1): ExTRI2 (2 up, 1 down); PMID 33572742, 24880079, 33106502, 18760348, 22282661
- SNAI2 (snail family transcriptional repressor 2): ExTRI2 (8 up, 0 down); PMID 25317798, 18716062, 22421998, 33572742, 33903121, 19087274, 33106502, 20833256 and 1 more
- SOD2 (superoxide dismutase 2): ExTRI2 (4 up, 0 down); PMID 26443543, 28675952
- SOX2 (SRY-box transcription factor 2): ExTRI2; PMID 30774996, 24880079
- SPP1 (secreted phosphoprotein 1): ExTRI2 (2 up, 0 down); PMID 24111522
- SPRR1B (small proline rich protein 1B): ExTRI2 (2 up, 0 down); PMID 12091247
- STAR (steroidogenic acute regulatory protein): ExTRI2; PMID 37539861
- STAT3 (signal transducer and activator of transcription 3): ExTRI2 (2 up, 0 down); PMID 29507229
- TGFB1 (transforming growth factor beta 1): ExTRI2; PMID 29084594
- THBD (thrombomodulin): ExTRI2; PMID 22683691
- TNFRSF12A (TNF receptor superfamily member 12A): ExTRI2; PMID 24895120
- TNNT2 (troponin T2, cardiac type): ExTRI2; PMID 25108436
- TRPA1 (transient receptor potential cation channel subfamily A member 1): ExTRI2; PMID 17573825
- TRPV1 (transient receptor potential cation channel subfamily V member 1): ExTRI2; PMID 17573825
- USF1 (upstream transcription factor 1): ExTRI2; PMID 32144580
- VIM (vimentin): ExTRI2 (2 up, 0 down); PMID 33761370, 25855966, 32655131
- YAP1 (Yes1 associated transcriptional regulator): ExTRI2; PMID 36650140
- ZEB1 (zinc finger E-box binding homeobox 1): ExTRI2; PMID 33761370, 19087274, 24880079

Repressed targets (52):
- ABCB1 (ATP binding cassette subfamily B member 1): ExTRI2 (1 up, 1 down); PMID 32164732
- ABCB6 (ATP binding cassette subfamily B member 6 (LAN blood group)): ExTRI2; PMID 29416681
- BCL2L11 (BCL2 like 11): ExTRI2 (2 up, 7 down); PMID 23896225, 19148185, 27060196, 35609325, 34245854
- BMI1 (BMI1 proto-oncogene, polycomb ring finger): ExTRI2; PMID 17148583
- BNIP3 (BCL2 interacting protein 3): ExTRI2 (0 up, 2 down); PMID 16166637, 26432836
- BNIP3L (BCL2 interacting protein 3 like): ExTRI2 (0 up, 2 down); PMID 26432836
- CASP3 (caspase 3): ExTRI2; PMID 27060196
- CCL2 (C-C motif chemokine ligand 2): ExTRI2; PMID 28630262, 23446998
- CCL20 (C-C motif chemokine ligand 20): ExTRI2; PMID 34799355
- CD247 (CD247 molecule): ExTRI2 (0 up, 2 down); PMID 26302753
- CDH1 (cadherin 1): ExTRI2; PMID 25678598, 33761370
- CDKN1A (cyclin dependent kinase inhibitor 1A): ExTRI2 (0 up, 7 down); PMID 35955582, 20832753, 22917534, 32561530, 34799355, 24880079
- CDKN1B (cyclin dependent kinase inhibitor 1B): ExTRI2; PMID 21084834
- CDKN2A (cyclin dependent kinase inhibitor 2A): ExTRI2; PMID 22286747
- CEBPA (CCAAT enhancer binding protein alpha): ExTRI2; PMID 24264602
- CEBPB (CCAAT enhancer binding protein beta): ExTRI2; PMID 24264602
- COL2A1 (collagen type II alpha 1 chain): ExTRI2; PMID 20232315
- CREM (cAMP responsive element modulator): ExTRI2 (1 up, 3 down); PMID 20724525, 22267842
- CSF1R (colony stimulating factor 1 receptor): ExTRI2; PMID 25447310
- CXCL1 (C-X-C motif chemokine ligand 1): ExTRI2; PMID 34799355
- CXCL8 (C-X-C motif chemokine ligand 8): ExTRI2 (1 up, 1 down); PMID 34799355, 30774996, 23446998
- DCTN6 (dynactin subunit 6): ExTRI2 (0 up, 2 down); PMID 22917534, 21084834
- DUSP6 (dual specificity phosphatase 6): ExTRI2 (1 up, 1 down); PMID 32888955, 22100392
- EDN1 (endothelin 1): ExTRI2 (1 up, 1 down); PMID 20628425, 22683691
- ESR1 (estrogen receptor 1): ExTRI2; PMID 23950888
- EZH2 (enhancer of zeste 2 polycomb repressive complex 2 subunit): ExTRI2 (0 up, 3 down); PMID 34493753, 26416763
- FASLG (Fas ligand): ExTRI2 (0 up, 4 down); PMID 16710360, 27060196
- FN1 (fibronectin 1): ExTRI2 (1 up, 1 down); PMID 23188731
- ICAM1 (intercellular adhesion molecule 1): ExTRI2 (1 up, 1 down); PMID 23608189, 31199942
- ISYNA1 (inositol-3-phosphate synthase 1): ExTRI2; PMID 23981673, 28539967
- ITGAM (integrin subunit alpha M): ExTRI2 (0 up, 2 down); PMID 24514755, 24264602
- JUNB (JunB proto-oncogene, AP-1 transcription factor subunit): ExTRI2 (1 up, 1 down); PMID 22734893, 35022873
- MAPK8 (mitogen-activated protein kinase 8): ExTRI2 (1 up, 1 down); PMID 18358237
- MCL1 (MCL1 apoptosis regulator, BCL2 family member): ExTRI2 (1 up, 1 down); PMID 25987726, 35609325
- MIR17HG (miR-17-92a-1 cluster host gene): ExTRI2; PMID 22917534
- OCLN (occludin): ExTRI2; PMID 35492650
- PAK1 (p21 (RAC1) activated kinase 1): ExTRI2 (1 up, 3 down); PMID 25388666
- PDE3A (phosphodiesterase 3A): ExTRI2; PMID 17272811
- PML (PML nuclear body scaffold): ExTRI2; PMID 20832753
- PRDM9 (PR/SET domain 9): ExTRI2; PMID 34493753
- RERG (RAS like estrogen regulated growth inhibitor): ExTRI2; PMID 30431143
- RUNX2 (RUNX family transcription factor 2): ExTRI2 (1 up, 1 down); PMID 24111522, 35304894
- SOX5 (SRY-box transcription factor 5): ExTRI2; PMID 20232315
- SOX6 (SRY-box transcription factor 6): ExTRI2; PMID 20232315
- SOX9 (SRY-box transcription factor 9): ExTRI2 (0 up, 3 down); PMID 26950443, 29986870, 20232315
- SP7 (Sp7 transcription factor): ExTRI2; PMID 35304894
- SPI1 (Spi-1 proto-oncogene): ExTRI2; PMID 27748139
- THBS1 (thrombospondin 1): ExTRI2; PMID 19414528
- TP53 (tumor protein p53): ExTRI2 (0 up, 2 down); PMID 22869143, 24880079
- TRBV20OR9-2 (T cell receptor beta variable 20/OR9-2 (non-functional)): ExTRI2; PMID 26302753
- VCAM1 (vascular cell adhesion molecule 1): ExTRI2 (2 up, 3 down); PMID 23608189, 29594152, 23243209, 25187658
- VEGFA (vascular endothelial growth factor A): ExTRI2 (3 up, 6 down); PMID 20671964, 12221099, 33959996, 23446998, 23870655, 33588662, 32655131

Targets with no sign in the literature, given a positive sign by the database's default rules (27):
- NEUROG1 (neurogenin 1): ExTRI2; PMID 19365559
- LIN28A (lin-28 RNA binding posttranscriptional regulator A): ExTRI2; PMID 24880079
- VWF (von Willebrand factor): ExTRI2; PMID 31199942
- CTNNB1 (catenin beta 1): ExTRI2; PMID 33572742
- CTSK (cathepsin K): ExTRI2; PMID 31914120
- CCR7 (C-C motif chemokine receptor 7): ExTRI2; PMID 18792406
- KDR (kinase insert domain receptor): ExTRI2; PMID 24880079
- CREB1 (cAMP responsive element binding protein 1): ExTRI2; PMID 25976667
- TP53INP2 (tumor protein p53 inducible nuclear protein 2): ExTRI2; PMID 37919293
- NPNT (nephronectin): ExTRI2; PMID 21316587
- NOTCH1 (notch receptor 1): ExTRI2; PMID 24880079
- HSPA4 (heat shock protein family A (Hsp70) member 4): ExTRI2; PMID 27748139
- S1PR1 (sphingosine-1-phosphate receptor 1): ExTRI2; PMID 18792406
- CCL5 (C-C motif chemokine ligand 5): ExTRI2; PMID 23446998
- ACP5 (acid phosphatase 5, tartrate resistant): ExTRI2; PMID 31914120
- PPARGC1A (PPARG coactivator 1 alpha): ExTRI2; PMID 28887535
- MCM2 (minichromosome maintenance complex component 2): ExTRI2; PMID 17406359
- ZEB2 (zinc finger E-box binding homeobox 2): ExTRI2; PMID 24880079
- GMNN (geminin DNA replication inhibitor): ExTRI2; PMID 17406359
- SCRIB (scribble planar cell polarity protein): ExTRI2; PMID 37583551
- FBLN5 (fibulin 5): ExTRI2; PMID 30946557
- TRAF7 (TNF receptor associated factor 7): ExTRI2; PMID 37583551
- MEF2B (myocyte enhancer factor 2B): ExTRI2; PMID 27412911
- FLT1 (fms related receptor tyrosine kinase 1): ExTRI2; PMID 16166637, 24880079
- NFATC4 (nuclear factor of activated T cells 4): ExTRI2; PMID 24425864
- PARP1 (poly(ADP-ribose) polymerase 1): ExTRI2; PMID 34619528
- NEUROG2 (neurogenin 2): ExTRI2; PMID 23871742
